beta-mannan  degradation locus of Muricauda sp. MAR_2010_75 (PUL0698)
============================================================

Experimentally studied polysaccharide utilization locus (dbCAN-PUL).
Substrate: beta-mannan 
Direction: degradation
Organism: Muricauda sp. MAR_2010_75
Genome: NZ_JQNJ01000001.1, 479375-519385
Loci: FG28_RS02275-FG28_RS02380
Evidence: clone and expression, high performance anion exchange chromatography, crystallization
PMID: 36411326
CAZyme families: CE2,GH130_1,GH26,GH27,GH5_26,GH9

Genes in order:

FG28_RS02275, 1-1755 (+): PQQ-binding-like beta-propeller repeat protein
FG28_RS02280, 2445-3296 (-): 3-keto-disaccharide hydrolase
FG28_RS02285, 3347-4573 (-): multiheme c-type cytochrome
FG28_RS02290, 4843-5784 (+): CAZyme, GH5_26
FG28_RS02295, 5794-6921 (-): CAZyme, GH27
FG28_RS02300, 7669-9501 (+): transporter, TC 2.A.21.3.8
FG28_RS02305, 9534-10715 (+): AGE family epimerase/isomerase
FG28_RS02310, 10723-11988 (+): CAZyme, GH26
FG28_RS02315, 12128-13120 (-): transporter, TC 8.A.5.1.1
FG28_RS02320, 13124-14245 (-): CAZyme, CE2
FG28_RS02325, 14242-15129 (-): transcription factor, HTH_AraC,HTH_AraC,DBD-SUPERFAMILY + 0036286,DBD-SUPERFAMILY + 0035607
FG28_RS02330, 15191-16552 (-): AGE family epimerase/isomerase
FG28_RS02335, 16691-19180 (+): CAZyme, GH9
FG28_RS02340, 19199-20200 (+): CAZyme, GH26
FG28_RS02345, 20172-22136 (+): hypothetical protein
FG28_RS02350, 22240-23430 (-): CAZyme, GH130_1
FG28_RS02355, 23467-24537 (-): CAZyme, GH26
FG28_RS02360, 24808-28107 (-): VCBS repeat-containing protein
FG28_RS02365, 28200-29759 (-): signal transduction protein, TPR_1
FG28_RS02370, 29774-32977 (-): transporter, TC 1.B.14.6.1
FG28_RS02375, 33753-37772 (+): transcription factor, HTH_AraC,HTH_AraC,DBD-SUPERFAMILY + 0036286,DBD-SUPERFAMILY + 0035607
FG28_RS02380, 38395-40011 (+): hypothetical protein